A drug

[Properties]
- Formula: C6606H10224N1740O2098S40
- Exact mass: 148777.5656
- Mol weight: 148868.93
- Type: Peptide Monoclonal antibody
- Sequence: (Heavy chain) XVQLQQSGPG LVKPSQTLSL TCAISGDSVS SNSAAWGWIR QSPGRGLEWL GRIYYRSKWY NSYAVSVKSR ITINPDTSKN QFSLQLNSVT PEDTAVYYCA RYDWVPKIGV FDSWGQGTLV TVSSASTKGP SVFPLAPSSK STSGGTAALG CLVKDYFPEP VTVSWNSGAL TSGVHTFPAV LQSSGLYSLS SVVTVPSSSL GTQTYICNVN HKPSNTKVDK RVEPKSCDKT HTCPPCPAPE LLGGPSVFLF PPKPKDTLMI SRTPEVTCVV VDVSHEDPEV KFNWYVDGVE VHNAKTKPRE EQYNSTYRVV SVLTVLHQDW LNGKEYKCKV SNKALPAPIE KTISKAKGQP REPQVYTLPP SREEMTKNQV SLTCLVKGFY PSDIAVEWES NGQPENNYKT TPPVLDSDGS FFLYSKLTVD KSRWQQGNVF SCSVMHEALH NHYTQKSLSL SPG (Light chain) DIVLTQSPAT LSLSPGERAT LSCRASQFIS SSYLSWYQQK PGQAPRLLIY GSSSRATGVP ARFSGSGSGT DFTLTISSLE PEDFAVYYCQ QLYSSPMTFG QGTKVEIKRT VAAPSVFIFP PSDEQLKSGT ASVVCLLNNF YPREAKVQWK VDNALQSGNS QESVTEQDSK DSTYSLSSTL TLSKADYEKH KVYACEVTHQ GLSSPVTKSF NRGEC (Disulfide bridge: H22-H99, H227-L215, H151-H207, H233-H'233, H236-H'236, H268-H328, H374-H432, H'22-H'99, H'227-L'215, H'151-H'207, H'268-H'328, H'374-H'432, L23-L89, L135-L195, L'23-L'89, L'135-L'195)

[Efficacy]
- Immunomodulator

[Targets]
- TNFRSF13C (BAFF-R, CD268)

[Pathways of the targets]
- Cytokine-cytokine receptor interaction (hsa04060)
- NF-kappa B signaling pathway (hsa04064)
- Intestinal immune network for IgA production (hsa04672)

Name of this drug: Ianalumab (USAN/INN)
KEGG drug D12151

[Classification]
- Target-based classification of drugs > Signaling molecules and receptors > Cytokine receptors > Tumor necrosis factor receptors > TNFRSF13C (BAFF-R, CD268)

[Comment]
- Treatment of autoimmune diseases and cancer immunotherapy

[Cross-references]
- CAS: 1929549-92-7
- PubChem: 497620564
